Cortisol and 11β-(OH) testosterone decreased leads to Decreased plasma Cortisol level
Key event relationship 2276, AOP-Wiki
Upstream event: Cortisol and 11β-(OH) testosterone decreased
Downstream event: Decreased plasma Cortisol level

Part of:
- Inhibition of 11β-hydroxylase leading to decresed population trajectory (AOP 349)